2-[(2'-methylsulfanyl)heptyl]maleate (cpd35920) in ModelSEED biochemistry

formula C12H18O4S, charge -2, mass 258.332; SMILES CSCCCCCCC/C(=C/C(=O)[O-])C(=O)[O-]; InChIKey GADMIJGPIIRJII-KTKRTIGZSA-L

Synonyms: 2-[(2'-methylthio)heptyl]maleate

MetaCyc CPD-19481

Formed in:
- 2-(7'-Methylthio)heptylmalate <=> H2O + 2-[(2'-methylsulfanyl)heptyl]maleate (rxn44423)
Consumed in:
- H2O + 2-[(2'-methylsulfanyl)heptyl]maleate <=> 3-(7'-Methylthio)heptylmalate (rxn46125)